Atorvastatin
Cavia, Comparative Toxicogenomics Database, MeSH D000069059

Atorvastatin results in decreased activity of protein:
- HMGCR (PMID 10652993)

Atorvastatin results in increased expression of mRNA:
- HMGCR (PMID 10652993)
